Automatic matches of the figure's words to Homo sapiens gene names (unchecked): BRCA1, RNF168, HDAC1, HDAC2, BARD1, L3MBTL1, MBTD1
Automatic matches of the figure's words to Mus musculus gene names (unchecked): Brca1, Rnf168, Hdac1, Hdac2, Bard1, L3mbtl1, Mbtd1

Caption: Summary of histone PTM-mediated 53BP1 and BRCA1 DSB repair pathway choice regulation.
Paper: Preserving Genome Integrity and Function: The DNA Damage Response and Histone Modifications. Jae Jin Kim, et al. Crit Rev Biochem Mol Biol. ;54(3):208-241. PMC6715524, F4
Pathway figure: Summary of histone PTM-mediated 53BP1 and BRCA1 DSB repair pathway choice regulation
